Curated chemical-gene interactions, Comparative Toxicogenomics Database
Organism: Caenorhabditis elegans

The compound results in increased expression of mRNA:
- chk-1, prmt-5, spo-11 (PMID 30763314)

The compound results in increased expression of protein:
- chk-1 (PMID 30763314)

Effects on cell and tissue processes:
- CEP-1 protein affects the reaction [the compound results in increased apoptotic process], in Germ Cells (PMID 30763314)
- the compound results in increased apoptotic process, in Germ Cells (PMID 30763314)
- the compound affects diakinesis, in Oocytes, Cell Nucleus (PMID 30763314)
- the compound affects meiotic chromosome separation, in Gonads (PMID 30763314)
- the compound results in decreased meiotic DNA double-strand break processing, in Oocytes, Cell Nucleus (PMID 30763314)
- the compound affects meiotic spindle organization, in Embryo, Nonmammalian (PMID 30763314)
- the compound results in decreased oviposition (PMID 30763314)
- the compound results in increased programmed DNA elimination by chromosome breakage, in Oocytes, Cell Nucleus (PMID 30763314)
- Ascorbic Acid inhibits the reaction [the compound affects taxis] (PMID 24349328)
- the compound affects taxis (PMID 24349328)
- Ascorbic Acid inhibits the reaction [the compound affects thermotaxis] (PMID 24349328)
- the compound affects thermotaxis (PMID 24349328)

Compound: Dibutyl Phthalate (MeSH D003993)
